Enzyme: 6-deoxy-6-sulfo-D-galactonolactonase
EC 3.1.1.125
Also called: sulfogalactonolactone lactonase; SfcD

## Reactions in KEGG
- 6-Deoxy-6-sulfo-D-galactono-1,5-lactone + H2O <=> 6-Deoxy-6-sulfo-D-galactonate (R13620)

## Orthologs
- 6-deoxy-6-sulfo-D-galactonolactonase (sfcD, K28721)
